Cmtm6 mouse PMID:38165704
GO-CAM causal activity model. Organism: Mus musculus.
Gene products: Cmtm6, Tjp1

Activities:
1. activity of Cmtm6 [PMID 38165704]
   is causally upstream of or within tear secretion [PMID 38165704]

2. activity of Cmtm6 [PMID 38165704]
   is causally upstream of or within camera-type eye development [PMID 38165704]

3. activity of Cmtm6 [PMID 38165704]
   occurs in: conjunctival epithelial cell [PMID 38165704]

4. activity of Cmtm6 [PMID 38165704]
   occurs in: corneal epithelial cell [PMID 38165704]

5. activity of Cmtm6 [PMID 38165704]
   is causally upstream of or within corneal epithelial cell differentiation [PMID 38165704]

6. activity of Cmtm6 [PMID 38165704]
   is causally upstream of or within immune response [PMID 38165704]

7. activity of Cmtm6 [PMID 38165704]
   is causally upstream of or within lung goblet cell differentiation [PMID 38165704]

8. activity of Cmtm6 [PMID 38165704]
   is causally upstream of or within step 9 (gene expression) [PMID 38165704]

9. gene expression
   input: Tjp1 [PMID 38165704]